MNXR147492: Phosphatidylglycerol cholinephosphohydrolase

Reaction: H(+) + sn-glycerol 3-phosphate + 1,2-Diacyl-sn-glycerol = Phosphatidylglycerol + H2O
Mass and charge balanced.
Compounds:
- H(+) (MNXM1; mnx:PROTON), H, charge 1, SMILES [H+]
- sn-glycerol 3-phosphate (MNXM66; chebi:57597), C3H7O6P, charge -2, SMILES O=P([O-])([O-])OC[C@H](O)CO
- 1,2-Diacyl-sn-glycerol (MNXM738571; seedM:cpd11423), C5H6O5*2, charge 0, SMILES [*]C(=O)OCC(CO)OC([*])=O
- Phosphatidylglycerol (MNXM725992; seedM:cpd11652), C8H12O10P*2, charge -1, SMILES [*]C(=O)OC[C@H](COP(=O)([O-])OC[C@@H](O)CO)OC([*])=O
- H2O (WATER; mnx:WATER), H2O, charge 0, SMILES [H]O[H]
EC numbers: 3.1.4.3 (phospholipase C)

The same reaction in each source database:
- ModelSEED rxn06079 (Phosphatidylglycerol cholinephosphohydrolase; R02027): H2O + Phosphatidylglycerol = H+ + Glycerol-3-phosphate + 1,2-Diacyl-sn-glycerol
